Myotonin-protein kinase (gene DMPK, UniProt Q09013, HMDBP08711, locus 19q13.3); also called DM-kinase, DMK, DMPK, MDPK, MT-PK, Myotonic dystrophy protein kinase

Organism: Homo sapiens
EC: 2.7.11.1
General function: Involved in protein serine/threonine kinase activity
Specific function: Critical to the modulation of cardiac contractility and to the maintenance of proper cardiac conduction activity. Phosphorylates phospholamban
Domains: Pkinase (PF00069), DMPK_coil (PF08826)

Associated metabolites:
Magnesium; Adenosine triphosphate; ADP

Gene Ontology:
Function: protein serine/threonine kinase activity; protein kinase activity; transferase activity; atp binding; transferase activity, transferring phosphorus-containing groups; kinase activity; nucleoside binding; purine nucleoside binding; catalytic activity; binding; adenyl nucleotide binding; adenyl ribonucleotide binding
Process: protein amino acid phosphorylation; metabolic process; phosphorylation; phosphate metabolic process; phosphorus metabolic process; cellular metabolic process

References:
PMID 15489334, PMID 14759258, PMID 17344846, PMID 1546326, PMID 1310900, PMID 1302022, PMID 7905855, PMID 8499920, PMID 8469976, PMID 8076686, PMID 7488138, PMID 10913253, PMID 15598648, PMID 19514047, PMID 15583383, PMID 16770013, PMID 19309729